A pathway in Mus musculus.

Interactions:
- (Wnt5a, Wnt11, Wnt16, Wnt10b, Wnt5b, Wnt1, Wnt7b, Wnt3a, Wnt7a, Wnt2b, Wnt2, Wnt4, Wnt9b, Wnt6, Wnt10a, Wnt3) leads to (Fzd1, Fzd7, Fzd4, Fzd8, Fzd3, Fzd6, Fzd2, Fzd5, Fzd9)
- (Fzd1, Fzd7, Fzd4, Fzd8, Fzd3, Fzd6, Fzd2, Fzd5, Fzd9) leads to Prkcq:Prkcb:Prkca:Prkch:Prkd1:Prkcc (Prkcg):Prkcz:Prkcd:Prkce:Prkci complex (dashed line)
- (Fzd1, Fzd7, Fzd4, Fzd8, Fzd3, Fzd6, Fzd2, Fzd5, Fzd9) leads to (Dvl2, Dvl1, Dvl3) (dashed line)
- (Dvl2, Dvl1, Dvl3) leads to Cytoskeleton (dashed line)
- (Dvl2, Dvl1, Dvl3) leads to Racgap1:Rhoa complex
- (Dvl2, Dvl1, Dvl3) leads to (Ppp2r5c, Ppp2r5e) (dashed line)
- (Dvl2, Dvl1, Dvl3) leads to Frat1 (dashed line)
- (Dvl2, Dvl1, Dvl3) inhibits (Axin2, Axin1)
- Racgap1:Rhoa complex leads to (Mapk9, Mapk10)
- (Mapk9, Mapk10) leads to Apoptosis
- (Ppp2r5c, Ppp2r5e) inhibits (Axin2, Axin1)
- (Axin2, Axin1) <-> Gsk3b:Apc complex (inhibited by Frat1)
- (Lrp6, Ldlr, Lrp5) leads to (Dvl2, Dvl1, Dvl3) (dashed line)
- BIO inhibits Gsk3b:Apc complex
- Csnk1e leads to (Axin2, Axin1) (dashed line)
- Map3k7 leads to Nlk
- Nlk inhibits Tcf/Lef-1
- Stabilized beta-catenin leads to Phosphorylated beta-catenin (with Gsk3b:Apc complex)
- Phosphorylated beta-catenin leads to Ubiquitin Tagged beta-catenin
- Ubiquitin Tagged beta-catenin leads to 26S Proteasome Degradation
- Fbxw2:Pafah1b1 complex leads to Phosphorylated beta-catenin
- Ctnnb1 leads to Tcf/Lef-1
- (Ctbp2, Groucho, Ctbp1) inhibits Tcf/Lef-1
- Trp53 inhibits Nanog
- Tcf3 (Tcf7l1):Lef1:Tcf2 (Hnf1b):Tcf1 (Hnf1a) complex inhibits Nanog
- Foxd3 leads to Nanog
- Ctnnd1 inhibits Zbtb33
- Zbtb33 inhibits Fosl1:Myc:Ccnd2:Mmp7:Plau:Ppard:Ccnd3:Jun:Ccnd1:Cd44 complex
- Zbtb33 leads to Wnt11
- Fosl1:Myc:Ccnd2:Mmp7:Plau:Ppard:Ccnd3:Jun:Ccnd1:Cd44 complex leads to Differentiation
- TR: Transcriptional Regulation leads to Promotes Differentiation
- Crebbp -- Lef1
- Crebbp leads to Sox2:Pou5f1 complex
- Sox2:Pou5f1 complex -- Nanog
- Sox2:Pou5f1 complex leads to Nanog
- Sox2:Pou5f1 complex leads to Pluripotency
- Ep300 -- Tcf4 (also taking part, side not shown in the drawing: Nfya)
- Ep300 leads to Fosl1:Myc:Ccnd2:Mmp7:Plau:Ppard:Ccnd3:Jun:Ccnd1:Cd44 complex
- IQ1 inhibits Ppp2r2a:Ppp2r1b:Ppp2r2c:Ppp2cb:Ppp2ca:Ppp2r2d:Ppm1j:Ppp2r1a:Ppp2r2b:Ppp2r4 (Ptpa) complex
- Tcf/Lef-1; beta-catenin (Ep300) leads to Tcf/Lef-1; beta-catenin (Crebbp)
- Tcf/Lef-1; beta-catenin (Crebbp) leads to Tcf/Lef-1; beta-catenin (Ep300)

Also drawn, without a connecting line: (Nkd2, Nkd1)

Genes and proteins (97): Trp53, Ppp2r2a, Prkcq, Dvl2, Ppp2r1b, Fzd1, Wnt5a, Lrp6, Ppp2r2c, Prkcb, Wnt11, Fzd7, Ctbp2, Ppp2cb, Ppp2ca, Crebbp, Dvl1, Fzd4, Tcf7l1, Wnt16, Fosl1, Ppp2r2d, Fzd8, Tcf4, Map3k7, Gsk3b, Frat1, Ctbp1, Wnt10b, Ppm1j, Myc, Ldlr, Wnt5b, Ctnnb1, Wnt1, Wnt7b, Wnt3a, Ccnd2, Dvl3, Mmp7, Mapk9, Wnt7a, Nfya, Prkca, Wnt2b, Lef1, Ppp2r5c, Nkd2, Hnf1b, Fzd3, Sox2, Plau, Prkch, Prkd1, Wnt2, Fbxw2, Pafah1b1, Ppard, Nlk, Ppp2r1a, Hnf1a, Prkcg, Prkcz, Fzd6, Fzd2, Ppp2r2b, Axin2, Ccnd3, Fzd5, Wnt4, Nanog, Apc, Ppp2r5e, Jun, Ep300, Wnt9b, Lrp5, Ctnnd1, Wnt6, Mapk10, Prkcd, Ptpa, Pou5f1, Ccnd1, Axin1, Racgap1, Wnt10a, Csnk1e, Wnt3, Zbtb33, Nkd1, Prkce, Fzd9, Prkci, Foxd3, Rhoa, Cd44

Pathway name: Wnt signaling pathway and pluripotency
Organism: Mus musculus. WikiPathways WP723.
Classified as: Wnt signaling, canonical pathway

This pathway was adapted from several resources and is designed to provide a theoretical frame-work for examining 
Wnt signaling and interacting components in the context of embryonic stem-cell pluripotency and self-renewal.

A central organizing theme of this pathway are known drug targets which promote self-renewal or pluripotency (BIO and IQ-1) 
and implicated upstream regulators of the core pluripotency transcriptional components (e.g. Nanog).  It should be noted 
that it is unclear whether all the depicted components participate in this pathway in human embryonic stem cells. 
Interactions and object/gene groups for the pathway exist for the majority of components.

Diagram labels: Protein Kinase C; Frizzled Ligands; Recruitment to Unknown Ubiquitin Conjugating Enzyme; Nucleus; PP2A
Notes on components:
- Wnt11: Non-canonical Wnt signaling enhances differentiation of human circulating progenitor cells to cardiomyogenic cells. PMID: 15701629
References:
- Kegg version of this pathway http://www.genome.jp/kegg/pathway/hsa/hsa04310.html. URL http://www.genome.jp/kegg/pathway/hsa/hsa04310.html
- Miyabayashi T et al. (2007) Wnt/beta-catenin/CBP signaling maintains long-term murine embryonic stem cell pluripotency. Proc Natl Acad Sci U S A. PMID 17372190
- Sato N et al. (2006) Manipulation of self-renewal in human embryonic stem cells through a novel pharmacological GSK-3 inhibitor. Methods Mol Biol. PMID 16881513
- Pereira L et al. (2006) Repression of Nanog gene transcription by Tcf3 limits embryonic stem cell self-renewal. Mol Cell Biol. PMID 16894029